Organism: Homo sapiens
Source: miRTarBase
Content: experimentally tested microRNA to target interactions; genes are those of the organism named

Weak evidence from HITS-CLIP, PMID 19536157 (10):
- LIF (LIF interleukin 6 family cytokine)
- ING5 (inhibitor of growth family member 5)
- MSMO1 (methylsterol monooxygenase 1)
- FSTL3 (follistatin like 3)
- XPOT (exportin for tRNA)
- HRNR (hornerin)
- THOC5 (THO complex subunit 5)
- LRRC15 (leucine rich repeat containing 15)
- ZNF598 (zinc finger protein 598, E3 ubiquitin ligase)
- JMJD4 (jumonji domain containing 4)

Weak evidence from HITS-CLIP, PMID 23313552 (5):
ACVR1, RPL35, SLCO3A1, WDR83OS, ZC3H4

Weak evidence from HITS-CLIP, PMID 23824327 (25):
- SPTLC3 (serine palmitoyltransferase long chain base subunit 3)
- TMEM120B (transmembrane protein 120B)
- MALL (mal, T cell differentiation protein like)
- TMEM109 (transmembrane protein 109)
- MPIG6B (megakaryocyte and platelet inhibitory receptor G6b)
- YTHDC1 (YTH N6-methyladenosine RNA binding protein C1)
- SNIP1 (Smad nuclear interacting protein 1)
- MTHFD2 (methylenetetrahydrofolate dehydrogenase (NADP+ dependent) 2, methenyltetrahydrofolate cyclohydrolase)
- SYNPO2L (synaptopodin 2 like)
- NOL9 (nucleolar protein 9)
- MRPS15 (mitochondrial ribosomal protein S15)
- RNF157 (ring finger protein 157)
- IQSEC1 (IQ motif and Sec7 domain ArfGEF 1)
- DCTN5 (dynactin subunit 5)
- PCSK7 (proprotein convertase subtilisin/kexin type 7)
- TRIM72 (tripartite motif containing 72)
- LYSET (lysosomal enzyme trafficking factor)
- GGT7 (gamma-glutamyltransferase 7)
- HM13 (histocompatibility minor 13)
- CSMD2 (CUB and Sushi multiple domains 2)
- IP6K1 (inositol hexakisphosphate kinase 1)
- ZNF260 (zinc finger protein 260)
- ZBTB7C (zinc finger and BTB domain containing 7C)
- CD59 (CD59 molecule (CD59 blood group))
- AHCY (adenosylhomocysteinase)

Weak evidence from HITS-CLIP, PMID 28735896 (1):
- CPLANE2 (ciliogenesis and planar polarity effector complex subunit 2)

Weak evidence from PAR-CLIP, HITS-CLIP, PMID 21572407 (1):
ARF3

Weak evidence from PAR-CLIP, PMID 21572407 (1):
- MAP3K21 (mitogen-activated protein kinase kinase kinase 21)

Weak evidence from PAR-CLIP, PMID 22012620 (6):
DNAH3, NSFL1C, PKP1, SMOC1, TRIM13, TTC22

Weak evidence from PAR-CLIP, PMID 22291592 (2):
- DNAJC27 (DnaJ heat shock protein family (Hsp40) member C27)
- IKZF2 (IKAROS family zinc finger 2)

Weak evidence from PAR-CLIP, PMID 23446348 (1):
SLC67A2

Weak evidence from PAR-CLIP, PMID 23592263 (10):
TP53, RBFOX2, MKNK2, ZBTB7B, CCDC9B, PKM, NUAK2, CALM3, CBX5, SLC25A28

Weak evidence from PAR-CLIP, PMID 26701625 (17):
- ADGRL1 (adhesion G protein-coupled receptor L1)
- ALKBH1 (alkB homolog 1, histone H2A dioxygenase)
- BCL2L1 (BCL2 like 1)
- FBXW8 (F-box and WD repeat domain containing 8)
- FOXP4 (forkhead box P4)
- GIGYF1 (GRB10 interacting GYF protein 1)
- LMNB2 (lamin B2)
- LYPLA2 (lysophospholipase 2)
- MAP2K7 (mitogen-activated protein kinase kinase 7)
- MIDEAS (mitotic deacetylase associated SANT domain protein)
- PHC2 (polyhomeotic homolog 2)
- PLD3 (phospholipase D family member 3)
- PPP1R14B (protein phosphatase 1 regulatory inhibitor subunit 14B)
- SLC25A22 (solute carrier family 25 member 22)
- SLC7A5 (solute carrier family 7 member 5)
- TJAP1 (tight junction associated protein 1)
- TRIM28 (tripartite motif containing 28)

Weak evidence from PAR-CLIP, PMID 27292025 (7):
POGK, NCKAP1, LRRC32, DDR1, POFUT3, OTUD3, COMT

microRNA: hsa-miR-4650-5p
